Vcp (MGI:MGI:99919)
Organism: Mus musculus
Type: Gene Ontology causal activity model

Annotated activities:
- Vcp acts causally upstream of or within obsolete positive regulation of cysteine-type endopeptidase activity [direct assay: PMID 14561754]
- Vcp acts causally upstream of or within aggresome assembly [genetic interaction: PMID 16810319]
- Vcp acts causally upstream of or within ubiquitin-dependent protein catabolic process [genetic interaction: PMID 16810319]
- Vcp has protein binding; input Casp12 [physical interaction: PMID 14561754]
- Vcp has protein binding; input Nsfl1c [physical interaction: PMID 14988733]
- Vcp has protein binding; input Fbxo2 [physical interaction: PMID 15723043]
- Vcp has protein binding; input Rabl2; occurs in testis [physical interaction: PMID 23055941]
- Vcp has protein binding; input Atxn3; occurs in brain [physical interaction: PMID 16525503]
- Vcp has protein binding; input Fbxo6 [physical interaction: PMID 15723043]
- Vcp has protein binding; input Casp9 [physical interaction: PMID 14561754]
- Vcp has protein binding; input Pkd2 [physical interaction: PMID 18178578]
- Vcp has protein binding; input Hdac6 [physical interaction: PMID 11689694]
- Vcp has protein binding; input Ube4b [physical interaction: PMID 12504083]
- Vcp has protein binding; input Plaa [physical interaction: PMID 19805280]
- Vcp has protein binding; input Ncstn [physical interaction: PMID 21600962]
- Vcp has protein binding; input Zfand2b; occurs in liver [physical interaction: PMID 24160817]
Other statements:
- Vcp (located in cytosol) [sequence orthology: PMID 23444373]
- Vcp (located in lipid droplet) [sequence orthology: GO_REF:0000008]
- Vcp (part of cytoplasmic ubiquitin ligase complex) [direct assay: PMID 11689694]
- Vcp (part of protein-containing complex) [physical interaction: PMID 17785525]